# SMIM20
Organism: Homo sapiens
Identifier: Q8N5G0
Protein name: Small integral membrane protein 20

Regulation collected from pathway and interaction resources:
1. AR (Androgen receptor) regulates transcription of SMIM20 [HTRIdb; PMID 20610535]

Intercellular roles and location: ecm, intracellular, secreted, transmembrane, transmembrane predicted